Increased, proliferation of mesenchymal cells leads to Increased, liposarcoma
Key event relationship 1077, AOP-Wiki
Upstream event: Increased, proliferation of mesenchymal cells
Downstream event: Increased, liposarcoma

Part of:
- PPARgamma activation leading to sarcomas in rats, mice, and hamsters (AOP 163)